Pathway: pentose phosphate pathway
Organism: Histophilus somni (strain 2336) (Haemophilus somnus)

Class: Carbohydrate degradation

Sub-pathway: D-ribose 5-phosphate from D-ribulose 5-phosphate (non-oxidative stage)
Step 1 of 1: Ribose-5-phosphate isomerase A, gene rpiA (HSM_2008), UniProt B0URT3, EC 5.3.1.6
  aldehydo-D-ribose 5-phosphate = D-ribulose 5-phosphate [RHEA:14657]
  Function: Catalyzes the reversible conversion of ribose-5-phosphate to ribulose 5-phosphate.
  Evidence for the pathway: by sequence model

Sub-pathway: D-glyceraldehyde 3-phosphate and beta-D-fructose 6-phosphate from D-ribose 5-phosphate and D-xylulose 5-phosphate (non-oxidative stage)
Step 2 of 3: Transaldolase, gene tal (HSM_0072), UniProt B0UV30, EC 2.2.1.2
  D-sedoheptulose 7-phosphate + D-glyceraldehyde 3-phosphate = D-erythrose 4-phosphate + beta-D-fructose 6-phosphate [RHEA:17053]
  Location: Cytoplasm
  Function: Transaldolase involved in the non-oxidative phase in the pentose phosphate pathway. Catalyzes the reversible conversion of sedoheptulose-7-phosphate and D-glyceraldehyde 3-phosphate into erythrose-4-phosphate and beta-D-fructose 6-phosphate. Transaldolase is important for the balance of metabolites in the pentose-phosphate pathway.
  Evidence for the pathway: by sequence model
